Relations of Homo sapiens 4-Imidazolone-5-propanoate(1-) in HumanCyc, through Pathway Commons
The pairs below are inferred automatically from reactions and complexes. Any citations are for those, not for the pair itself.

4-Imidazolone-5-propanoate(1-) is used to produce 4-oxoglutaramate; Formylisoglutamine; acceptor; ammonium; formate.
4-Imidazolone-5-propanoate(1-) reacts with hydrogen donor.